Organism: Homo sapiens
Source: CollecTRI2
Regulator class: candidate transcription cofactor
Content: signed links from curated resources and from text mining of abstracts (ExTRI2); counts in brackets are statements of an increase or a decrease

Activated targets (42):
- REL (REL proto-oncogene, NF-kB subunit): ExTRI2; PMID 30442645
- PGM1 (phosphoglucomutase 1): ExTRI2; PMID 30335765
- DHCR24 (24-dehydrocholesterol reductase): ExTRI2; PMID 23050906
- MMP2 (matrix metallopeptidase 2): ExTRI2; PMID 31087358
- INSIG1 (insulin induced gene 1): ExTRI2 (2 up, 1 down); PMID 18195716, 15073165, 12242342
- SERPINE1 (serpin family E member 1): ExTRI2; PMID 18607173
- HK2 (hexokinase 2): ExTRI2; PMID 26476080
- EEF1A1 (eukaryotic translation elongation factor 1 alpha 1): ExTRI2; PMID 23696868, 19605641
- HMGCR (3-hydroxy-3-methylglutaryl-CoA reductase): ExTRI2 (3 up, 1 down); PMID 15220339, 8647822, 17052361, 25759117, 28322010, 23335792, 18024962
- ELAVL1 (ELAV like RNA binding protein 1): ExTRI2; PMID 37730600
- MYC (MYC proto-oncogene, bHLH transcription factor): ExTRI2, TRRUST, GOA, SIGNOR (7 up, 4 down); PMID 23774591, 20394585, 7721877, 24161561, 35497433, 30920805
- LDLR (low density lipoprotein receptor): ExTRI2 (9 up, 0 down); PMID 8314806, 15388640, 10224053, 26431033, 17052361, 11234460, 10627507, 16149074 and 6 more
- SCAP (SREBF chaperone): ExTRI2; PMID 24478315, 18195716
- INSIG2 (insulin induced gene 2): ExTRI2; PMID 18195716
- HMGCS2 (3-hydroxy-3-methylglutaryl-CoA synthase 2): ExTRI2; PMID 15721010, 7665553
- ODC1 (ornithine decarboxylase 1): ExTRI2; PMID 20174632
- LRP1 (LDL receptor related protein 1): ExTRI2; PMID 12473559
- CLCN1 (chloride voltage-gated channel 1): ExTRI2 (2 up, 0 down); PMID 17335846
- RPS6 (ribosomal protein S6): ExTRI2; PMID 23696868
- SCARB1 (scavenger receptor class B member 1): ExTRI2; PMID 15486308
- CXCL8 (C-X-C motif chemokine ligand 8): ExTRI2 (3 up, 0 down); PMID 16497987, 15388640
- SCD (stearoyl-CoA desaturase): ExTRI2 (3 up, 0 down); PMID 25619842, 11414710, 34293334, 35216681, 17052361
- CSF1 (colony stimulating factor 1): ExTRI2; PMID 9778039
- SREBF2 (sterol regulatory element binding transcription factor 2): ExTRI2; PMID 18195716
- WTAPP1 (WTAP pseudogene 1): ExTRI2; PMID 34362795
- FASN (fatty acid synthase): ExTRI2 (3 up, 1 down); PMID 15220339, 36035625, 35216681, 11530940, 17052361, 36139650, 17313375, 17089011 and 1 more
- E2F2 (E2F transcription factor 2): ExTRI2; PMID 31087358
- MMP14 (matrix metallopeptidase 14): ExTRI2; PMID 31087358
- PABPC1 (poly(A) binding protein cytoplasmic 1): ExTRI2; PMID 23696868, 19605641
- ADIPOQ (adiponectin, C1Q and collagen domain containing): ExTRI2; PMID 15850785
- NPC1L1 (NPC1 like intracellular cholesterol transporter 1): ExTRI2; PMID 17008555, 26784936
- USP6 (ubiquitin specific peptidase 6): ExTRI2; PMID 15735689
- MBP (myelin basic protein): ExTRI2; PMID 27385127
- IL12B (interleukin 12B): ExTRI2; PMID 30442645, 30459157
- SREBF1 (sterol regulatory element binding transcription factor 1): ExTRI2; PMID 18195716
- CCND1 (cyclin D1): ExTRI2 (2 up, 0 down); PMID 29199958, 36091143, 35497433
- LPL (lipoprotein lipase): ExTRI2 (2 up, 0 down); PMID 9788252
- IFNB1 (interferon beta 1): ExTRI2 (3 up, 0 down); PMID 34168080, 35547851, 37963251
- PLA2G6 (phospholipase A2 group VI): ExTRI2; PMID 25482049
- SYK (spleen associated tyrosine kinase): ExTRI2; PMID 38085922
- COL6A1 (collagen type VI alpha 1 chain): ExTRI2; PMID 14697233
- FABP7 (fatty acid binding protein 7): ExTRI2; PMID 25619842

Repressed targets (12):
- ABCA7 (ATP binding cassette subfamily A member 7): ExTRI2; PMID 33221536
- NPC1 (NPC intracellular cholesterol transporter 1): ExTRI2 (1 up, 3 down); PMID 18272927, 19746448
- LIPC (lipase C, hepatic type): ExTRI2; PMID 15721010
- GPNMB (glycoprotein nmb): ExTRI2; PMID 32694855
- HNRNPK (heterogeneous nuclear ribonucleoprotein K): ExTRI2 (0 up, 4 down); PMID 26332732, 24594223
- ABCA1 (ATP binding cassette subfamily A member 1): ExTRI2 (0 up, 2 down); PMID 16870493, 25749868, 20037141
- CLEC3B (C-type lectin domain family 3 member B): ExTRI2; PMID 34371822
- CAV1 (caveolin 1): ExTRI2 (0 up, 2 down); PMID 20543983, 10675563
- GPLD1 (glycosylphosphatidylinositol specific phospholipase D1): ExTRI2; PMID 10675563
- ABCG1 (ATP binding cassette subfamily G member 1): ExTRI2 (1 up, 1 down); PMID 25749868, 16498511
- SOAT1 (sterol O-acyltransferase 1): ExTRI2; PMID 31618573
- MTTP (microsomal triglyceride transfer protein): ExTRI2, NTNU Curated (0 up, 2 down); PMID 10455139

Targets with no sign in the literature, given a positive sign by the database's default rules (27):
- ABCB6 (ATP binding cassette subfamily B member 6 (LAN blood group)): ExTRI2; PMID 26483436
- ACAT2 (acetyl-CoA acetyltransferase 2): ExTRI2; PMID 17052361
- ACSL1 (acyl-CoA synthetase long chain family member 1): ExTRI2; PMID 26728456
- ADH1A (alcohol dehydrogenase 1A (class I), alpha polypeptide): ExTRI2; PMID 35625914
- APOA1 (apolipoprotein A1): ExTRI2; PMID 22972876
- ARHGEF2 (Rho/Rac guanine nucleotide exchange factor 2): ExTRI2; PMID 26483436
- BRCA2 (BRCA2 DNA repair associated): ExTRI2; PMID 26483436
- CCT3 (chaperonin containing TCP1 subunit 3): ExTRI2; PMID 29291944
- CYP4F2 (cytochrome P450 family 4 subfamily F member 2): ExTRI2; PMID 17142457
- CYP51A1 (cytochrome P450 family 51 subfamily A member 1): ExTRI2; PMID 12464255
- DBI (diazepam binding inhibitor, acyl-CoA binding protein): ExTRI2; PMID 9685328
- DHCR7 (7-dehydrocholesterol reductase): ExTRI2; PMID 17052361
- EEF2 (eukaryotic translation elongation factor 2): ExTRI2; PMID 19605641
- FDFT1 (farnesyl-diphosphate farnesyltransferase 1): ExTRI2; PMID 15220339, 9604010
- FDPS (farnesyl diphosphate synthase): ExTRI2, NTNU Curated; PMID 8570665, 8798690, 17052361, 15473864
- HMGCS1 (3-hydroxy-3-methylglutaryl-CoA synthase 1): ExTRI2; PMID 17052361
- HSD17B7 (hydroxysteroid 17-beta dehydrogenase 7): ExTRI2; PMID 16901934
- IFNA1 (interferon alpha 1): ExTRI2; PMID 35547851, 37963251
- MED15 (mediator complex subunit 15): ExTRI2; PMID 16799563
- MIR33A (microRNA 33a): ExTRI2; PMID 25749868
- MVK (mevalonate kinase): ExTRI2; PMID 36596887
- PCSK9 (proprotein convertase subtilisin/kexin type 9): ExTRI2; PMID 26784936
- POTEF (POTE ankyrin domain family member F): ExTRI2; PMID 23696868
- REXO1 (RNA exonuclease 1 homolog): ExTRI2; PMID 36649868
- RPS17 (ribosomal protein S17): ExTRI2; PMID 19605641
- SC5D (sterol-C5-desaturase): ExTRI2; PMID 17052361
- ZNF273 (zinc finger protein 273): ExTRI2; PMID 21224892

Regulator: CNBP (CCHC-type zinc finger nucleic acid binding protein)
